The DUF4190 (DUF4190) Family (TC 9.B.117)

Transporter Classification Database family. Class 9: Incompletely Characterized Transport Systems; subclass 9.B: Putative transport proteins.

Members of the small hydrophobic DUF4190 family have an N-terminal hydrophilic region followed by two C-terminal TMSs. Although many are annotated as permease in the NCBI protein database, none appear to be functionally characterized.